Pathway figure: Glioma Stem-Like Cells and Metabolism: Potential for Novel Therapeutic Strategies
Paper: Glioma Stem-Like Cells and Metabolism: Potential for Novel Therapeutic Strategies. Abigail Harland, et al. Front Oncol. 2021;11:743814. PMC8438230, F3
Text mining of the figure suggests these Homo sapiens genes: HK2, LDHA, PDK1, PC, IDH2, GLUD1, GPT, GLS
Text mining of the figure suggests these Mus musculus genes: Hk2, Ldha, Fbp1, Pdk1, pc, Idh2, Glud1, Gpt, Gls, gs, Gs

Caption: Schematic showing some of the major metabolic pathways for GSC bioenergetic function and potential adaptability. The import of both glucose and glutamine are emphasised as the major nutrients available for cellular uptake though their respective transporters. Glucose is imported through the cellularly expressed glucose transporter, in this case either GLUT1 or GLUT3 and is enzymatically processed in the cytoplasm to pyruvate. Glycolytic processing can yield intermediate precursors largely subject to processing via the PPP – a major nucleotide synthesis pathway. Complete glycolytic processing to pyruvate is determined by the final enzymatic step - conversion of PEP by PKM2, yielding either lactate for export through MCT4 or pyruvate for mitochondrial entrance and processing via TCA and OXPHOS. In addition, Glutamine is imported via the ASCT2 transporter and enzymatically converted to glutamate via GLS. The reverse reaction is catalysed by GS. Direct conversion of Glutamate to cytoplasmic glutathione can take place via GCL, however, indirect conversion can also take place via xCT export, coupled to cystine import. Glutamate can be processed further to synthesise amino acids and lipids but can similarly be used for TCA anaplerosis via mitochondrial import and conversion to αKG by the transaminases GPT and GOT or GLUD. Black arrows represent glycolysis and glutaminolysis. Blue curly arrows represent the shuttling of intermediates from glycolysis and glutaminolysis and their processing by subsequent enzyme-catalysed reactions. Blue dashed arrows represent mitochondrial import/export. Magenta arrows represent the reactions that take place as a result of IDH1/2 mutations. αKG, α-ketoglutarate; ECT, Electron transport chain; FBP1, Fructose-1,6 bisphosphatase 1; G3P, Glyceraldehyde-3-phosphate; GCL, Glutamate-cysteine ligase; GLS, Glutaminase; GLUD1, Glutamate dehydrogenase; GLUT1/3, Glucose transporters 1/3; GOT, Glutamic oxaloacetic transaminase; GPT, Glutamate pyruvic transaminase; GS, Glutamine synthetase; HK2, hexokinase 2; IDH, Isocitrate dehydrogenase; LDHA, lactate dehydrogenase A; MCT4, Monocarboxylate transporter 2; OXPHOS, Oxidative phosphorylation; P, Phosphate; PC, Pyruvate carboxylase; PDH, Pyruvate dehydrogenase; PDK1- Pyruvate dehydrogenase kinase 1 PEP- Phophoenolpyruvate; PFK, Phosphofructokinase; PKM2, Pyruvate kinase M2, TCA, The citric acid cycle.
